Cytotoxic effect of cisplatin on the HT-29 cell line based on gene expression and pathway analysis
Targeting Colorectal Cancer: Unravelling the Transcriptomic Impact of Cisplatin and High-THC Cannabis Extract. Viktoriia Cherkasova, et al. Int J Mol Sci. 2024 Apr;25(8). PMC11050262, F14

Cytotoxic effect of cisplatin on the HT-29 cell line based on gene expression and pathway analysis. Created with BioRender.com (accessed on 9 April 2024)

Candidate Homo sapiens genes, from OCR of the figure and alias matching: MT-TA, BID, BAD, APAF1
